EC 1.4.1.16: diaminopimelate dehydrogenase (BRENDA) (part 1 of 4)
Synonyms: DAPDH, DDH, meso-2,6-diaminopimelate dehydrogenase, meso-alpha,epsilon-diaminopimelate dehydrogenase, meso-DAPDH, meso-diaminopimelate dehydrogenase, NADP+-dependent meso-diaminopimelate dehydrogenase
BRENDA pathways: lysine metabolism
KEGG pathways: Biosynthesis of secondary metabolites; Lysine biosynthesis
MetaCyc pathways: L-lysine biosynthesis III

Protein in Symbiobacterium thermophilum: STH1425 (Q67PI3) [Gao 2012, Gao 2013, Liu 2014, Zhao 2015, Cheng 2018, Zhang 2018, Gao 2019, Xu 2019]; studied in [Gao 2017]
Natural substrates and products in Symbiobacterium thermophilum: meso-2,6-diaminoheptanedioate + H2O + NADP+ <=> L-2-amino-6-oxoheptanedioate + NH3 + NADPH + H+ [Gao 2012, Gao 2013, Gao 2017, Liu 2014]; the enzyme has a more relaxed substrate specificity and potential for D-amino acid synthesis [Gao 2012]; meso-2,6-diaminoheptanedioate + H2O + NADP+ -> L-2-amino-6-oxoheptanedioate + NH3 + NADPH + H+ [Zhao 2015]
Substrates and products in Symbiobacterium thermophilum: meso-diaminopimelate dehydrogenase is an NADP-dependent enzyme which catalyzes the reversible oxidative deamination on the D-configuration of meso-2,6-diaminopimelate to produce L-2-amino-6-oxopimelate. The purified enzyme also shows activity toward D-alanine, D-valine, and D-lysine. This enzyme catalyzes the reductive amination of 2-keto acids such as pyruvic acid to generate D-amino acids in up to 99% conversion and 99% enantiomeric excess. Substrate specificities of recombinant wild-type and mutant emzymes in both amination and deamination, overview [Gao 2012]; pyruvate + NH3 + NADPH + H+ -> D-alanine + NADP+ [Gao 2012, Gao 2019]; phenylpyruvate + NH3 + NADPH + H+ -> phenylalanine + NADP+ [Gao 2013]; 2-oxosuccinic acid + NH3 + NADPH + H+ -> ? (low activity) [Gao 2017]; 3-methyl-2-oxobutanoate + NH3 + NADPH + H+ -> ? (low activity) [Gao 2017]; 4-methyl-2-oxopentanoic acid + NH3 + NADPH + H+ -> ? (low activity) [Gao 2017]; meso-2,6-diaminoheptanedioate + H2O + NADP+ <=> L-2-amino-6-oxoheptanedioate + NH3 + NADPH + H+ (highest activity) [Gao 2017]; pyruvate + NADPH -> ? [Gao 2017, Liu 2014]; meso-2,6-diaminoheptanedioate + H2O + NADP+ -> L-2-amino-6-oxoheptanedioate + NH3 + NADPH + H+ [Liu 2014, Zhang 2018, Gao 2019]; 2-oxo(phenyl)acetate + NH3 + NADPH + H+ <=> (2S)-amino(phenyl)acetate + NADP+ [Cheng 2018]; 2-oxo-3,3-dimethylbutanoate + NH3 + NADPH + H+ <=> (2S)-2-amino-3,3-dimethylbutanoate + NADP+ [Cheng 2018]; 2-oxo-3-methylbutanoate + NH3 + NADPH + H+ <=> (2S)-2-amino-3-methylbutanoate + NADP+ [Cheng 2018]; 2-oxo-3-phenylpropanoate + NH3 + NADPH + H+ <=> (2S)-2-amino-3-phenylpropanoate + NADP+ [Cheng 2018]; 2-oxo-4-methylpentanoate + NH3 + NADPH + H+ <=> (2S)-2-amino-4-methylpentanoate + NADP+ [Cheng 2018]; 2-oxo-4-phenylbutanoate + NH3 + NADPH + H+ <=> (2S)-2-amino-4-phenylbutanoate + NADP+ [Cheng 2018]; 2-oxobutanoate + NH3 + NADPH + H+ <=> (2S)-2-aminobutanoate + NADP+ [Cheng 2018]; 2-oxopentanoate + NH3 + NADPH + H+ <=> (2S)-2-aminopentanoate + NADP+ [Cheng 2018]; 3-(1H-indol-3-yl)-2-oxopropanoate + NH3 + NADPH + H+ <=> (2S)-2-amino-3-(1H-indol-3-yl)propanoate + NADP+ [Cheng 2018]; pyruvate + NH3 + NADPH + H+ <=> D-alanine + NADP+ [Cheng 2018]; pyruvate + NH3 + NADPH + H+ -> D-alanine + H2O + NADP+ [Zhang 2018]; enzyme is able to catalyze reductive amination [Gao 2019]; L-DELTA1-tetrahydrodipicolinate + NH4+ + NADPH -> meso-2,6-diaminoheptanedioate + NADP+ [Xu 2019]; meso-2,6-diaminoheptanedioate + NADP+ -> L-DELTA1-tetrahydrodipicolinate + NH4+ + NADPH [Xu 2019]
Cofactors in Symbiobacterium thermophilum: NADP+ [Gao 2012, Gao 2013, Gao 2017, Liu 2014, Zhao 2015]; NADPH [Gao 2012, Gao 2013]
KM in Symbiobacterium thermophilum: 1.9 mM for meso-2,6-diaminoheptanedioate (pH 8.5, 30°C, recombinant wild-type enzyme) [Gao 2012]; 2.5 mM for meso-2,6-diaminoheptanedioate (pH 8.5, 30°C, recombinant mutant F1446W) [Gao 2012]; 12.2 mM for pyruvate (pH 8.5, 30°C, recombinant mutant F1446W) [Gao 2012]; 13.5 mM for pyruvate (pH 8.5, 30°C, recombinant wild-type enzyme) [Gao 2012]; 15.7 mM for meso-2,6-diaminoheptanedioate (pH 8.5, 30°C, recombinant mutant F146W/M152Q) [Gao 2012]; 16.7 mM for meso-2,6-diaminoheptanedioate (pH 8.5, 30°C, recombinant mutant M152Q) [Gao 2012]; 23.6 mM for pyruvate (pH 8.5, 30°C, recombinant mutant F146W/M152Q) [Gao 2012]; 24.8 mM for pyruvate (pH 8.5, 30°C, recombinant mutant M152Q) [Gao 2012]; 11 mM for phenylpyruvate (pH 8.5, 30°C, recombinant mutant T171S/R181F/H227V) [Gao 2013]; 11.1 mM for phenylpyruvate (pH 8.5, 30°C, recombinant mutant R181F) [Gao 2013]; 12.5 mM for phenylpyruvate (pH 8.5, 30°C, recombinant wild-type enzyme) [Gao 2013]; 13.9 mM for phenylpyruvate (pH 8.5, 30°C, recombinant mutant T171S/H227V) [Gao 2013]; 13.9 mM for phenylpyruvate (pH 8.5, 30°C, recombinant mutant T171S/R181F) [Gao 2013]; 15.5 mM for phenylpyruvate (pH 8.5, 30°C, recombinant mutant H227C) [Gao 2013]; 15.8 mM for phenylpyruvate (pH 8.5, 30°C, recombinant mutantT171P) [Gao 2013]; 19.6 mM for phenylpyruvate (pH 8.5, 30°C, recombinant mutant T171S) [Gao 2013]; 20.8 mM for phenylpyruvate (pH 8.5, 30°C, recombinant mutant R181F/H227V) [Gao 2013]; 24.3 mM for phenylpyruvate (pH 8.5, 30°C, recombinant mutant H227V) [Gao 2013]; 0.1 mM for NADPH (wild type enzyme, at pH 9.6 and 25°C) [Gao 2017]; 0.18 mM for NADPH (mutant enzyme R71A, at pH 9.6 and 25°C) [Gao 2017]; 0.35 mM for NADPH (mutant enzyme R35S, at pH 9.6 and 25°C) [Gao 2017]; 0.35 mM for NADP+ (wild type enzyme, at pH 9.6 and 25°C) [Gao 2017]; 0.39 mM for meso-2,6-diaminoheptanedioate (mutant enzyme R35S, at pH 9.6 and 25°C) [Gao 2017]; 0.39 mM for NADP+ (mutant enzyme R71A, at pH 9.6 and 25°C) [Gao 2017]; 0.41 mM for meso-2,6-diaminoheptanedioate (wild type enzyme, at pH 9.6 and 25°C) [Gao 2017]; 0.42 mM for meso-2,6-diaminoheptanedioate (mutant enzyme R71A, at pH 9.6 and 25°C) [Gao 2017]; 0.46 mM for NADP+ (mutant enzyme R35S, at pH 9.6 and 25°C) [Gao 2017]; 7.45 mM for pyruvate (mutant enzyme R35S, at pH 8.6 and 25°C) [Gao 2017]; 16.31 mM for pyruvate (wild type enzyme, at pH 8.6 and 25°C) [Gao 2017]; 21.77 mM for pyruvate (mutant enzyme R71A, at pH 8.6 and 25°C) [Gao 2017]; 12.2 mM for 2-oxo-3-phenylpropanoate (mutant W121L/H227I, pH 9, 30°C) [Cheng 2018]
KM in Symbiobacterium thermophilum: 17.72 mM for 2-oxo-4-methylpentanoate (mutant W121L/H227I, pH 9, 30°C) [Cheng 2018]; 23.5 mM for 2-oxopentanoate (mutant W121L/H227I, pH 9, 30°C) [Cheng 2018]; 33.83 mM for 2-oxo-4-phenylbutanoate (mutant W121L/H227I, pH 9, 30°C) [Cheng 2018]; 35.12 mM for 2-oxobutanoate (mutant W121L/H227I, pH 9, 30°C) [Cheng 2018]; 46.1 mM for 2-oxo-3-methylbutanoate (mutant W121L/H227I, pH 9, 30°C) [Cheng 2018]; 48.46 mM for pyruvate (mutant W121L/H227I, pH 9, 30°C) [Cheng 2018]; 0.41 mM for meso-2,6-diaminoheptanedioate (wild-type, pH not specified in the publication, temperature not specified in the publication) [Zhang 2018]; 0.43 mM for meso-2,6-diaminoheptanedioate (mutant R71S, pH not specified in the publication, temperature not specified in the publication) [Zhang 2018]; 0.56 mM for meso-2,6-diaminoheptanedioate (mutant R71I, pH not specified in the publication, temperature not specified in the publication) [Zhang 2018]; 0.59 mM for meso-2,6-diaminoheptanedioate (mutant R71K, pH not specified in the publication, temperature not specified in the publication) [Zhang 2018]; 0.63 mM for meso-2,6-diaminoheptanedioate (mutant R71Q, pH not specified in the publication, temperature not specified in the publication) [Zhang 2018]; 1.37 mM for meso-2,6-diaminoheptanedioate (mutant R71E, pH not specified in the publication, temperature not specified in the publication) [Zhang 2018]; 10.91 mM for pyruvate (mutant R71K, pH not specified in the publication, temperature not specified in the publication) [Zhang 2018]; 14.08 mM for pyruvate (mutant R71S, pH not specified in the publication, temperature not specified in the publication) [Zhang 2018]; 16.31 mM for pyruvate (wild-type, pH not specified in the publication, temperature not specified in the publication) [Zhang 2018]; 19.17 mM for pyruvate (mutant R71Q, pH not specified in the publication, temperature not specified in the publication) [Zhang 2018]; 19.24 mM for pyruvate (mutant R71I, pH not specified in the publication, temperature not specified in the publication) [Zhang 2018]; 25.18 mM for pyruvate (mutant R71E, pH not specified in the publication, temperature not specified in the publication) [Zhang 2018]; 0.18 mM for meso-2,6-diaminoheptanedioate (mutant T70S, pH not specified in the publication, temperature not specified in the publication) [Gao 2019]; 0.21 mM for meso-2,6-diaminoheptanedioate (mutant K159R, pH not specified in the publication, temperature not specified in the publication) [Gao 2019]
KM in Symbiobacterium thermophilum: 0.27 mM for meso-2,6-diaminoheptanedioate (wild-type, pH not specified in the publication, temperature not specified in the publication) [Gao 2019]; 0.27 mM for meso-2,6-diaminoheptanedioate (mutant S90T, pH not specified in the publication, temperature not specified in the publication) [Gao 2019]; 0.43 mM for meso-2,6-diaminoheptanedioate (mutant P69G, pH not specified in the publication, temperature not specified in the publication) [Gao 2019]; 0.52 mM for meso-2,6-diaminoheptanedioate (mutant V68M, pH not specified in the publication, temperature not specified in the publication) [Gao 2019]; 1.02 mM for meso-2,6-diaminoheptanedioate (mutant V14L, pH not specified in the publication, temperature not specified in the publication) [Gao 2019]; 1.37 mM for meso-2,6-diaminoheptanedioate (mutant V156D, pH not specified in the publication, temperature not specified in the publication) [Gao 2019]; 7.33 mM for pyruvate (mutant V68M, pH not specified in the publication, temperature not specified in the publication) [Gao 2019]; 7.58 mM for pyruvate (mutant K159R, pH not specified in the publication, temperature not specified in the publication) [Gao 2019]; 8.86 mM for pyruvate (wild-type, pH not specified in the publication, temperature not specified in the publication) [Gao 2019]; 10.08 mM for pyruvate (mutant V14L, pH not specified in the publication, temperature not specified in the publication) [Gao 2019]; 10.71 mM for pyruvate (mutant T70S, pH not specified in the publication, temperature not specified in the publication) [Gao 2019]; 20.9 mM for pyruvate (mutant S90T, pH not specified in the publication, temperature not specified in the publication) [Gao 2019]; 25.83 mM for pyruvate (mutant P69G, pH not specified in the publication, temperature not specified in the publication) [Gao 2019]; 0.24 mM for L-DELTA1-tetrahydrodipicolinate (pH 8.5, 30°C) [Xu 2019]; 1.8 mM for meso-2,6-diaminoheptanedioate (pH 10, 30°C) [Xu 2019]; 6.3 mM for NH4+ (pH 8.5, 30°C) [Xu 2019]
kcat in Symbiobacterium thermophilum: 664 s-1 for pyruvate (pH 8.5, 30°C, recombinant mutant F146W/M152Q) [Gao 2012]; 1010 s-1 for pyruvate (pH 8.5, 30°C, recombinant mutant M152Q) [Gao 2012]; 6780 s-1 for meso-2,6-diaminoheptanedioate (pH 8.5, 30°C, recombinant mutant F146W/M152Q) [Gao 2012]; 7850 s-1 for pyruvate (pH 8.5, 30°C, recombinant wild-type enzyme) [Gao 2012]; 10100 s-1 for pyruvate (pH 8.5, 30°C, recombinant mutant F1446W) [Gao 2012]; 15100 s-1 for meso-2,6-diaminoheptanedioate (pH 8.5, 30°C, recombinant mutant F1446W) [Gao 2012]; 35700 s-1 for meso-2,6-diaminoheptanedioate (pH 8.5, 30°C, recombinant mutant M152Q) [Gao 2012]; 127000 s-1 for meso-2,6-diaminoheptanedioate (pH 8.5, 30°C, recombinant wild-type enzyme) [Gao 2012]; 0.11 s-1 for phenylpyruvate (pH 8.5, 30°C, recombinant wild-type enzyme) [Gao 2013]; 0.53 s-1 for phenylpyruvate (pH 8.5, 30°C, recombinant mutantT171P) [Gao 2013]; 0.7 s-1 for phenylpyruvate (pH 8.5, 30°C, recombinant mutant T171S/R181F) [Gao 2013]; 0.88 s-1 for phenylpyruvate (pH 8.5, 30°C, recombinant mutant T171S) [Gao 2013]; 1.07 s-1 for phenylpyruvate (pH 8.5, 30°C, recombinant mutant R181F) [Gao 2013]; 2.09 s-1 for phenylpyruvate (pH 8.5, 30°C, recombinant mutant T171S/R181F/H227V) [Gao 2013]; 2.37 s-1 for phenylpyruvate (pH 8.5, 30°C, recombinant mutant T171S/H227V) [Gao 2013]; 2.48 s-1 for phenylpyruvate (pH 8.5, 30°C, recombinant mutant H227C) [Gao 2013]; 3.43 s-1 for phenylpyruvate (pH 8.5, 30°C, recombinant mutant R181F/H227V) [Gao 2013]; 3.98 s-1 for phenylpyruvate (pH 8.5, 30°C, recombinant mutant H227V) [Gao 2013]; 2.92 s-1 for NADPH (mutant enzyme R35S, at pH 9.6 and 25°C) [Gao 2017]; 2.96 s-1 for pyruvate (mutant enzyme R35S, at pH 8.6 and 25°C) [Gao 2017]; 3.31 s-1 for pyruvate (mutant enzyme R71A, at pH 8.6 and 25°C) [Gao 2017]; 4.17 s-1 for NADPH (mutant enzyme R71A, at pH 9.6 and 25°C) [Gao 2017]; 6.97 s-1 for NADPH (wild type enzyme, at pH 9.6 and 25°C) [Gao 2017]; 7 s-1 for pyruvate (wild type enzyme, at pH 8.6 and 25°C) [Gao 2017]; 17.91 s-1 for NADP+ (mutant enzyme R35S, at pH 9.6 and 25°C) [Gao 2017]; 25.47 s-1 for NADP+ (wild type enzyme, at pH 9.6 and 25°C) [Gao 2017]; 29.44 s-1 for meso-2,6-diaminoheptanedioate (mutant enzyme R35S, at pH 9.6 and 25°C) [Gao 2017]; 40.46 s-1 for meso-2,6-diaminoheptanedioate (mutant enzyme R71A, at pH 9.6 and 25°C) [Gao 2017]; 40.47 s-1 for meso-2,6-diaminoheptanedioate (wild type enzyme, at pH 9.6 and 25°C) [Gao 2017]; 58.16 s-1 for NADP+ (mutant enzyme R71A, at pH 9.6 and 25°C) [Gao 2017]
kcat in Symbiobacterium thermophilum: 5.17 s-1 for 2-oxo-3-methylbutanoate (mutant W121L/H227I, pH 9, 30°C) [Cheng 2018]; 6.2 s-1 for 2-oxo-3-phenylpropanoate (mutant W121L/H227I, pH 9, 30°C) [Cheng 2018]; 12.6 s-1 for 2-oxo-4-phenylbutanoate (mutant W121L/H227I, pH 9, 30°C) [Cheng 2018]; 13.49 s-1 for 2-oxo-4-methylpentanoate (mutant W121L/H227I, pH 9, 30°C) [Cheng 2018]; 35.38 s-1 for 2-oxobutanoate (mutant W121L/H227I, pH 9, 30°C) [Cheng 2018]; 38.7 s-1 for 2-oxopentanoate (mutant W121L/H227I, pH 9, 30°C) [Cheng 2018]; 45.22 s-1 for pyruvate (mutant W121L/H227I, pH 9, 30°C) [Cheng 2018]; 1.68 s-1 for pyruvate (mutant R71E, pH not specified in the publication, temperature not specified in the publication) [Zhang 2018]; 3.09 s-1 for pyruvate (mutant R71I, pH not specified in the publication, temperature not specified in the publication) [Zhang 2018]; 6.15 s-1 for pyruvate (mutant R71Q, pH not specified in the publication, temperature not specified in the publication) [Zhang 2018]; 6.45 s-1 for pyruvate (mutant R71K, pH not specified in the publication, temperature not specified in the publication) [Zhang 2018]; 7 s-1 for pyruvate (wild-type, pH not specified in the publication, temperature not specified in the publication) [Zhang 2018]; 7.2 s-1 for pyruvate (mutant R71S, pH not specified in the publication, temperature not specified in the publication) [Zhang 2018]; 37.44 s-1 for meso-2,6-diaminoheptanedioate (mutant R71S, pH not specified in the publication, temperature not specified in the publication) [Zhang 2018]; 40.47 s-1 for meso-2,6-diaminoheptanedioate (wild-type, pH not specified in the publication, temperature not specified in the publication) [Zhang 2018]; 45.77 s-1 for meso-2,6-diaminoheptanedioate (mutant R71Q, pH not specified in the publication, temperature not specified in the publication) [Zhang 2018]; 50.96 s-1 for meso-2,6-diaminoheptanedioate (mutant R71I, pH not specified in the publication, temperature not specified in the publication) [Zhang 2018]; 65.62 s-1 for meso-2,6-diaminoheptanedioate (mutant R71E, pH not specified in the publication, temperature not specified in the publication) [Zhang 2018]; 163.6 s-1 for meso-2,6-diaminoheptanedioate (mutant R71K, pH not specified in the publication, temperature not specified in the publication) [Zhang 2018]; 1.58 s-1 for meso-2,6-diaminoheptanedioate (mutant V156D, pH not specified in the publication, temperature not specified in the publication) [Gao 2019]; 1.63 s-1 for pyruvate (mutant V14L, pH not specified in the publication, temperature not specified in the publication) [Gao 2019]
kcat in Symbiobacterium thermophilum: 4.57 s-1 for pyruvate (mutant P69G, pH not specified in the publication, temperature not specified in the publication) [Gao 2019]; 6.34 s-1 for pyruvate (mutant V68M, pH not specified in the publication, temperature not specified in the publication) [Gao 2019]; 7.61 s-1 for pyruvate (wild-type, pH not specified in the publication, temperature not specified in the publication) [Gao 2019]; 8.07 s-1 for pyruvate (mutant K159R, pH not specified in the publication, temperature not specified in the publication) [Gao 2019]; 8.3 s-1 for pyruvate (mutant T70S, pH not specified in the publication, temperature not specified in the publication) [Gao 2019]; 8.81 s-1 for meso-2,6-diaminoheptanedioate (mutant S90T, pH not specified in the publication, temperature not specified in the publication) [Gao 2019]; 15.52 s-1 for pyruvate (mutant S90T, pH not specified in the publication, temperature not specified in the publication) [Gao 2019]; 23.86 s-1 for meso-2,6-diaminoheptanedioate (mutant T70S, pH not specified in the publication, temperature not specified in the publication) [Gao 2019]; 24.5 s-1 for meso-2,6-diaminoheptanedioate (mutant K159R, pH not specified in the publication, temperature not specified in the publication) [Gao 2019]; 36.05 s-1 for meso-2,6-diaminoheptanedioate (mutant V68M, pH not specified in the publication, temperature not specified in the publication) [Gao 2019]; 36.27 s-1 for meso-2,6-diaminoheptanedioate (mutant V14L, pH not specified in the publication, temperature not specified in the publication) [Gao 2019]; 39.8 s-1 for meso-2,6-diaminoheptanedioate (wild-type, pH not specified in the publication, temperature not specified in the publication) [Gao 2019]; 48.79 s-1 for meso-2,6-diaminoheptanedioate (mutant P69G, pH not specified in the publication, temperature not specified in the publication) [Gao 2019]; 52.8 s-1 for L-DELTA1-tetrahydrodipicolinate (pH 8.5, 30°C) [Xu 2019]; 145.7 s-1 for meso-2,6-diaminoheptanedioate (pH 10, 30°C) [Xu 2019]; 387.4 s-1 for NH4+ (pH 8.5, 30°C) [Xu 2019]
kcat/KM in Symbiobacterium thermophilum: 0.15 mM-1 s-1 for pyruvate (mutant enzyme R71A, at pH 8.6 and 25°C) [Gao 2017]; 0.4 mM-1 s-1 for pyruvate (mutant enzyme R35S, at pH 8.6 and 25°C) [Gao 2017]; 0.43 mM-1 s-1 for pyruvate (wild type enzyme, at pH 8.6 and 25°C) [Gao 2017]; 8.32 mM-1 s-1 for NADPH (mutant enzyme R35S, at pH 9.6 and 25°C) [Gao 2017]; 23.49 mM-1 s-1 for NADPH (mutant enzyme R71A, at pH 9.6 and 25°C) [Gao 2017]; 39.02 mM-1 s-1 for NADP+ (mutant enzyme R35S, at pH 9.6 and 25°C) [Gao 2017]; 69.29 mM-1 s-1 for NADPH (wild type enzyme, at pH 9.6 and 25°C) [Gao 2017]; 73.83 mM-1 s-1 for NADP+ (wild type enzyme, at pH 9.6 and 25°C) [Gao 2017]; 75.07 mM-1 s-1 for meso-2,6-diaminoheptanedioate (mutant enzyme R35S, at pH 9.6 and 25°C) [Gao 2017]; 96.54 mM-1 s-1 for meso-2,6-diaminoheptanedioate (mutant enzyme R71A, at pH 9.6 and 25°C) [Gao 2017]; 98.48 mM-1 s-1 for meso-2,6-diaminoheptanedioate (wild type enzyme, at pH 9.6 and 25°C) [Gao 2017]; 148.06 mM-1 s-1 for NADP+ (mutant enzyme R71A, at pH 9.6 and 25°C) [Gao 2017]; 0.07 mM-1 s-1 for pyruvate (mutant R71E, pH not specified in the publication, temperature not specified in the publication) [Zhang 2018]; 0.16 mM-1 s-1 for pyruvate (mutant R71I, pH not specified in the publication, temperature not specified in the publication) [Zhang 2018]; 0.32 mM-1 s-1 for pyruvate (mutant R71Q, pH not specified in the publication, temperature not specified in the publication) [Zhang 2018]; 0.43 mM-1 s-1 for pyruvate (wild-type, pH not specified in the publication, temperature not specified in the publication) [Zhang 2018]; 0.51 mM-1 s-1 for pyruvate (mutant R71S, pH not specified in the publication, temperature not specified in the publication) [Zhang 2018]; 0.59 mM-1 s-1 for pyruvate (mutant R71K, pH not specified in the publication, temperature not specified in the publication) [Zhang 2018]; 47.83 mM-1 s-1 for meso-2,6-diaminoheptanedioate (mutant R71E, pH not specified in the publication, temperature not specified in the publication) [Zhang 2018]; 72.68 mM-1 s-1 for meso-2,6-diaminoheptanedioate (mutant R71Q, pH not specified in the publication, temperature not specified in the publication) [Zhang 2018]; 86.73 mM-1 s-1 for meso-2,6-diaminoheptanedioate (mutant R71S, pH not specified in the publication, temperature not specified in the publication) [Zhang 2018]; 90.84 mM-1 s-1 for meso-2,6-diaminoheptanedioate (mutant R71I, pH not specified in the publication, temperature not specified in the publication) [Zhang 2018]
kcat/KM in Symbiobacterium thermophilum: 98.48 mM-1 s-1 for meso-2,6-diaminoheptanedioate (wild-type, pH not specified in the publication, temperature not specified in the publication) [Zhang 2018]; 279.4 mM-1 s-1 for meso-2,6-diaminoheptanedioate (mutant R71K, pH not specified in the publication, temperature not specified in the publication) [Zhang 2018]; 0.16 mM-1 s-1 for pyruvate (mutant V14L, pH not specified in the publication, temperature not specified in the publication) [Gao 2019]; 0.18 mM-1 s-1 for pyruvate (mutant P69G, pH not specified in the publication, temperature not specified in the publication) [Gao 2019]; 0.74 mM-1 s-1 for pyruvate (mutant S90T, pH not specified in the publication, temperature not specified in the publication) [Gao 2019]; 0.78 mM-1 s-1 for pyruvate (mutant T70S, pH not specified in the publication, temperature not specified in the publication) [Gao 2019]; 0.86 mM-1 s-1 for pyruvate (wild-type, pH not specified in the publication, temperature not specified in the publication) [Gao 2019]; 0.86 mM-1 s-1 for pyruvate (mutant V68M, pH not specified in the publication, temperature not specified in the publication) [Gao 2019]; 1.06 mM-1 s-1 for pyruvate (mutant K159R, pH not specified in the publication, temperature not specified in the publication) [Gao 2019]; 1.15 mM-1 s-1 for meso-2,6-diaminoheptanedioate (mutant V156D, pH not specified in the publication, temperature not specified in the publication) [Gao 2019]; 32.4 mM-1 s-1 for meso-2,6-diaminoheptanedioate (mutant S90T, pH not specified in the publication, temperature not specified in the publication) [Gao 2019]; 35.5 mM-1 s-1 for meso-2,6-diaminoheptanedioate (mutant V14L, pH not specified in the publication, temperature not specified in the publication) [Gao 2019]; 69.7 mM-1 s-1 for meso-2,6-diaminoheptanedioate (mutant V68M, pH not specified in the publication, temperature not specified in the publication) [Gao 2019]; 113.3 mM-1 s-1 for meso-2,6-diaminoheptanedioate (mutant P69G, pH not specified in the publication, temperature not specified in the publication) [Gao 2019]; 117.2 mM-1 s-1 for meso-2,6-diaminoheptanedioate (mutant K159R, pH not specified in the publication, temperature not specified in the publication) [Gao 2019]; 130 mM-1 s-1 for meso-2,6-diaminoheptanedioate (mutant T70S, pH not specified in the publication, temperature not specified in the publication) [Gao 2019]; 148.7 mM-1 s-1 for meso-2,6-diaminoheptanedioate (wild-type, pH not specified in the publication, temperature not specified in the publication) [Gao 2019]
kcat/KM in Symbiobacterium thermophilum: 61.5 mM-1 s-1 for NH4+ (pH 8.5, 30°C) [Xu 2019]; 80.9 mM-1 s-1 for meso-2,6-diaminoheptanedioate (pH 10, 30°C) [Xu 2019]; 220 mM-1 s-1 for L-DELTA1-tetrahydrodipicolinate (pH 8.5, 30°C) [Xu 2019]
Specific activity in Symbiobacterium thermophilum: 0.07 µmol/min/mg (recombinant wild-type enzyme, pH 8.5, 30°C) [Gao 2013]; 0.15 µmol/min/mg (recombinant mutant T171P, pH 8.5, 30°C) [Gao 2013]; 0.19 µmol/min/mg (recombinant mutant T171S, pH 8.5, 30°C) [Gao 2013]; 0.28 µmol/min/mg (recombinant mutant T171S/R181F, pH 8.5, 30°C) [Gao 2013]; 0.44 µmol/min/mg (recombinant mutant R181F, pH 8.5, 30°C) [Gao 2013]; 0.74 µmol/min/mg (recombinant mutant T171S/H227V, pH 8.5, 30°C) [Gao 2013]; 1.02 µmol/min/mg (recombinant mutant T171S/R181F/H227V, pH 8.5, 30°C) [Gao 2013]; 1.03 µmol/min/mg (recombinant mutant H227C, pH 8.5, 30°C) [Gao 2013]; 1.35 µmol/min/mg (recombinant mutant R181F/H227V, pH 8.5, 30°C) [Gao 2013]; 2.39 µmol/min/mg (recombinant mutant H227V, pH 8.5, 30°C) [Gao 2013]
Function in Symbiobacterium thermophilum: amino acid residues F146 and M152 are located in the substrate binding site, but are not critical in determining the enzyme's substrate specificity [Gao 2012]; molecular dynamic simulation analysis of wild-type and variant H227V enzyme with the imine intermediate as the substrate, overview [Gao 2013]
Variants in Symbiobacterium thermophilum: F146W (site-directed mutagenesis, the mutant shows altered activity levels with meso-2,6-diaminoheptanedioate and pyruvate as substrates) [Gao 2012]; F146W/M152Q (site-directed mutagenesis, the mutant shows altered activity levels with meso-2,6-diaminoheptanedioate and pyruvate as substrates) [Gao 2012]; M152Q (site-directed mutagenesis, the mutant shows altered activity levels with meso-2,6-diaminoheptanedioate and pyruvate as substrates) [Gao 2012]; H227C (site-directed saturation mutagenesis, the mutant shows 15.1fold increased activity with phenylpyruvate compared to the wild-type enzyme) [Gao 2013]; H227V (site-directed saturation mutagenesis, the mutant shows 35.1fold increased activity with phenylpyruvate compared to the wild-type enzyme) [Gao 2013]; in order to enlarge the substrate binding pocket of the meso-diaminopimelate dehydrogenase from Symbiobacterium thermophilum to accommodate larger 2-keto acids, e.g. phenylalanine, four amino acid residues, Phe146, Thr171, Arg181, and His227, are targeted for site saturation mutagenesis [Gao 2013]; R181F (site-directed saturation mutagenesis, the mutant shows 6.4fold increased activity with phenylpyruvate compared to the wild-type enzyme) [Gao 2013]; R181F/H227V (site-directed saturation mutagenesis, the mutant shows 19.3fold increased activity with phenylpyruvate compared to the wild-type enzyme) [Gao 2013]; T171P (site-directed saturation mutagenesis, the mutant shows 2.2fold increased activity with phenylpyruvate compared to the wild-type enzyme) [Gao 2013]; T171S (site-directed saturation mutagenesis, the mutant shows 2.8fold increased activity with phenylpyruvate compared to the wild-type enzyme) [Gao 2013]; T171S/H227V (site-directed saturation mutagenesis, the mutant shows 10.6fold increased activity with phenylpyruvate compared to the wild-type enzyme) [Gao 2013]; T171S/R181F (site-directed saturation mutagenesis, the mutant shows 4.0fold increased activity with phenylpyruvate compared to the wild-type enzyme) [Gao 2013]; T171S/R181F/H227V (site-directed saturation mutagenesis, the mutant shows 14.6fold increased activity with phenylpyruvate compared to the wild-type enzyme) [Gao 2013]; R35S (the mutant shows reduced catalytic efficiency with meso-2,6-diaminoheptanedioate and NADP+ compared to the wild type enzyme) [Gao 2017]; R71A (the mutant shows about wild type catalytic efficiency with meso-2,6-diaminoheptanedioate and increased catalytic efficiency with NADP+ compared to the wild type enzyme) [Gao 2017]
Variants in Symbiobacterium thermophilum: M152A (the mutant shows increased activity towards meso-2,6-diaminoheptanedioate and reduced activity towards pyruvate compared to the wild type enzyme) [Liu 2014]; M152D (inactive) [Liu 2014]; M152E (inactive) [Liu 2014]; M152H (the mutant shows increased activity towards meso-2,6-diaminoheptanedioate and no activity towards pyruvate compared to the wild type enzyme) [Liu 2014]; M152K (the mutant shows increased activity towards meso-2,6-diaminoheptanedioate and reduced activity towards pyruvate compared to the wild type enzyme) [Liu 2014]; M152L (the mutant shows increased activity towards meso-2,6-diaminoheptanedioate and pyruvate compared to the wild type enzyme) [Liu 2014]; M152N (the mutant shows increased activity towards meso-2,6-diaminoheptanedioate and reduced activity towards pyruvate compared to the wild type enzyme) [Liu 2014]; M152S (the mutant shows increased activity towards meso-2,6-diaminoheptanedioate and reduced activity towards pyruvate compared to the wild type enzyme) [Liu 2014]; M152W (inactive) [Liu 2014]; R35S/R36V (the mutations significantly lower the specific activity toward NADP+ compared to the wild type enzyme. The mutant enzyme favors NAD+ over NADP+) [Zhao 2015]; H227I (mutant accepts substrates D-2-phenylglycine and D-homophenylalanine) [Cheng 2018]; H227V (mutant shows high activity toward phenylpyruvic acid and 2-oxo-4-phenylbutyric acid) [Cheng 2018]; T171H (mutant accepts substrates D-2-phenylglycine and D-homophenylalanine) [Cheng 2018]; W121L (mutant accepts substrates D-2-phenylglycine and D-homophenylalanine) [Cheng 2018]; W121L/H227I (mutant sow improved enzyme activities towards various 2-oxoacids including sterically bulky substrates. The substrate binding cavity of the mutant enzyme is reshaped to accommodate these bulky substrates, thus leading to higher enzyme activity) [Cheng 2018]; R71A (mutation destroys the cation-pi interaction between residues R71 and Y205) [Zhang 2018]; R71E (for reductive amination, the mutant shows a 1.5fold increase in Km and 0.24fold decrease in kcat. For oxidative deamination, a 50% decrease in the kcat/Km value is observed) [Zhang 2018]; R71I (R71I shows 0.37fold decrease in kcat/Km value for pyruvic acid) [Zhang 2018]; R71K (the kcat/Km values toward pyruvic acid and meso-DAP increase by 1.4fold and 1.8fold, respectively) [Zhang 2018]; R71Q (the kcat/Km values toward pyruvic acid and meso-DAP both decrease by 30%) [Zhang 2018]; R71S (for pyruvic acid, R71S shows few changes in kcat/Km values) [Zhang 2018]
Variants in Symbiobacterium thermophilum: K159R (mutation decreases the kcat/KM value with meso-DAP, the catalytic efficiency toward pyruvic acid increases by 24%) [Gao 2019]; P69G (mutation results in decrease of kcat/KM with meso-DAP and pyruvic acid) [Gao 2019]; S90T (mutation results in decrease of kcat/KM with meso-DAP and pyruvic acid) [Gao 2019]; T70S (catalytic ability of T70S does not change much) [Gao 2019]; V14L (mutation results in decrease of kcat/KM with meso-DAP and pyruvic acid) [Gao 2019]; V156D (mutation results in decrease of kcat/KM with meso-DAP and pyruvic acid, almost complete loss of catalytic ability) [Gao 2019]; V68M (mutation decreases the kcat/KM value with meso-DAP, the catalytic efficiency toward pyruvic acid does not change) [Gao 2019]
pH optimum in Symbiobacterium thermophilum: 9 (amination) [Gao 2012]; 11.5 (deamination) [Gao 2012]; 8.5 (assay at) [Gao 2013]
Temperature optimum in Symbiobacterium thermophilum: 30 °C (assay at) [Gao 2012, Gao 2013]
Thermal stability in Symbiobacterium thermophilum: 30-60 °C (purified recombinant enzyme, 30 min, fully stable in deamination activity) [Gao 2012]; 65 °C (purified recombinant enzyme, 30, loss of 50% amination activity) [Gao 2012]; 70 °C (purified recombinant enzyme, 30, loss of 6% deamination activity) [Gao 2012]; 75 °C (purified recombinant enzyme, 1 h, rapid inactivation) [Gao 2012]
Crystal structure in Symbiobacterium thermophilum: apo form and in complex with NADP+ and both NADPH and meso-2,6-diaminoheptanedioate, sitting drop vapor diffusion method, using 0.1m HEPES buffer (pH 7.5) with 30% 2-methyl-2,4-pentanediol and 5% (v/v) glycerol [Liu 2014]; molecular docking of substrates meso-DAP and pyruvic acid to wild-type and mutant R71A. Substrate binding with meso-DAP or pyruvic acid changes the rigidity of the enzyme and the secondary structure around R71 [Zhang 2018]
Cloning in Symbiobacterium thermophilum: DNA and amino acid sequence determmination and analysis, expression of N-terminally His6-tagged enzyme in Escherichia coli strain BL21(DE3), equally as a soluble protein and in inclusion bodies [Gao 2012]; recombinant expression of wild-type and mutant enzymes in Escherichia coli strain BL21(DE3) [Gao 2013]; expressed in Escherichia coli BL21(DE3) cells [Gao 2017, Liu 2014]
Purification in Symbiobacterium thermophilum: recombinant soluble enzyme 3.4fold from Escherichia coli strain BL21(DE3) by nickel affinity chromatography [Gao 2012]; recombinant wild-type and mutant enzymes from Escherichia coli strain Bl21(DE3) [Gao 2013]; Ni-NTA column chromatography and Superdex 200 gel filtration [Liu 2014]
Application in Symbiobacterium thermophilum: biotechnology (high thermostability and relaxed substrate profile of Symbiobacterium thermophilum meso-DAPDH warrant it as an excellent starting enzyme for creating effective D-amino acid dehydrogenases by protein engineering) [Gao 2012]; synthesis (expression of DapDH in Escherichia coli significantly enhances carbon flux into the pentose phosphate pathway and L-lysine biosynthetic pathway, thus increasing the levels of NADPH and precursors for L-lysine biosynthesis. The coexistence of two DAP-pathways and sufficient ammonium availability are good for increasing the final titer of L-lysine with a high carbon yield and productivity in Escherichia coli. Fed-batch fermentation of the target strain results in 119.5 g/l of L-lysine with a carbon yield of 49.1% and productivity of 2.99 g per l and h) [Xu 2019]
Names used in Symbiobacterium thermophilum: meso-DAPDH [Gao 2012, Gao 2013, Gao 2017]; meso-diaminopimelate dehydrogenase [Gao 2012, Gao 2013, Gao 2017, Liu 2014, Zhao 2015]; DAPDH [Liu 2014, Zhao 2015, Zhang 2018]; Sth1425 [Zhang 2018, Xu 2019]

References:
[Gao 2012] Gao, X.; Chen, X.; Liu, W.; Feng, J.; Wu, Q.; Hua, L.; Zhu, D. A novel meso-Diaminopimelate dehydrogenase from Symbiobacterium thermophilum: overexpression, characterization, and potential for D-amino acid synthesis (2012), Appl. Environ. Microbiol., 78, 8595-8600.
[Gao 2013] Gao, X.; Huang, F.; Feng, J.; Chen, X.; Zhang, H.; Wang, Z.; Wu, Q.; Zhu, D. Engineering the meso-diaminopimelate dehydrogenase from Symbiobacterium thermophilum by site saturation mutagenesis for D-phenylalanine synthesis (2013), Appl. Environ. Microbiol., 79, 5078-5081.
[Gao 2017] Gao, X.; Zhang, Z.; Zhang, Y.; Li, Y.; Zhu, H.; Wang, S.; Li, C. A newly determined member of the meso-diaminopimelate dehydrogenase family with a broad substrate spectrum (2017), Appl. Environ. Microbiol., 83, e00476 .
[Liu 2014] Liu, W.; Li, Z.; Huang, C.H.; Guo, R.T.; Zhao, L.; Zhang, D.; Chen, X.; Wu, Q.; Zhu, D. Structural and mutational studies on the unusual substrate specificity of meso-diaminopimelate dehydrogenase from Symbiobacterium thermophilum (2014), ChemBioChem, 15, 217-222 .
[Zhao 2015] Zhao, L.; Liu, W.; Chen, X.; Wang, M.; Feng, J.; Wu, Q.; Zhu, D. Effect of residue Y76 on co-enzyme specificity of meso-diaminopimelate dehydrogenase from Symbiobacterium thermophilum (2015), Chin. J. Biotechnol., 31, 1108-1118 .
[Cheng 2018] Cheng, X.; Chen, X.; Feng, J.; Wu, Q.; Zhu, D. Structure-guided engineering of meso-diaminopimelate dehydrogenase for enantioselective reductive amination of sterically bulky 2-keto acids (2018), Catal. Sci. Technol., 8, 4994-5002 .
[Zhang 2018] Zhang, Y.; Ma, Q.; Dong, M.; Zhang, X.; Chen, Y.; Gao, X.; Song, Y. Essential role of amino acid position 71 in substrate preference by meso-diaminopimelate dehydrogenase from Symbiobacterium thermophilum IAM14863 (2018), Enzyme Microb. Technol., 111, 57-62 .
[Gao 2019] Gao, X.; Ma, Q.; Chen, M.; Dong, M.; Pu, Z.; Zhang, X.; Song, Y. Insight into the highly conserved and differentiated cofactor-binding sites of meso-diaminopimelate dehydrogenase StDAPDH (2019), J. Chem. Inf. Model., 59, 2331-2338 .
[Xu 2019] Xu, J.Z.; Ruan, H.Z.; Liu, L.M.; Wang, L.P.; Zhang, W.G. Overexpression of thermostable meso-diaminopimelate dehydrogenase to redirect diaminopimelate pathway for increasing L-lysine production in Escherichia coli (2019), Sci. Rep., 9, 2423 .